A compound

[Properties]
- Formula: C4H5N3O2
- Exact mass: 127.0382
- Mol weight: 127.10

[Reactions]
- 5-Aminoimidazole + CO2 <=> this compound (R04732, EC 4.1.1.-)
- 5-Ureido-4-imidazole carboxylate + H2O <=> this compound + Ammonia + CO2 (R04857, EC 3.5.3.-)

[Pathways]
- Purine metabolism (map00230)
- Metabolic pathways (map01100)

This compound is 5-Amino-4-imidazole carboxylate.
KEGG compound C05516
Also called: 4-Amino-5-imidazolecarboxylic acid

[Cross-references]
- PubChem: 7862
- NIKKAJI: J2.361.602E
